Relations of Homo sapiens ZFHX2 in Comparative Toxicogenomics Database, through Pathway Commons
This database curates links between chemicals and genes. Its gene-to-gene pairs are inferred by rule, often only because both genes are linked to the same chemical, so the cited papers may not show a direct effect.

ZFHX2 is affected by CGP 52608 [PMID 28238834]; N(alpha)-methyl-L-tryptophan [PMID 31054353]; Resveratrol [PMID 23557933]; aflatoxin B1 [PMID 27153756]; aristolochic acid A [PMID 33212167]; benzo[e]pyrene [PMID 30157460]; butanal [PMID 30002397]; copper(II) sulfate [PMID 19549813]; crocidolite asbestos [PMID 29523930]; heptanal [PMID 30002397]; hexanal [PMID 30002397]; iron dichloride [PMID 35984750]; methapyrilene [PMID 30157460]; nonanal [PMID 30002397]; octanal [PMID 30002397]; pentanal [PMID 30002397]; propanal [PMID 30002397]; tunicamycin [PMID 22378314]; urethane [PMID 28818685].
ZFHX2 is in a complex with RORA.